RHEA:33675: N-(2,3-dihydroxytetracosanoyl)-(4R)-hydroxysphinganine + NADP(+) + H2O = N-(2-hydroxytetracosanoyl)-(4R)-hydroxysphinganine + NADPH + O2 + H(+)

Participants:
- N-(2,3-dihydroxytetracosanoyl)-(4R)-hydroxysphinganine [(4R)-N-(2,3-dihydroxytetracosanoyl)-4-hydroxysphinganine]: CHEBI:60256; formula C42H85NO6, charge 0; SMILES CCCCCCCCCCCCCCCCCCCCC[C@@H](O)[C@H](O)C(=O)N[C@@H](CO)[C@H](O)[C@H](O)CCCCCCCCCCCCCC
- NADP(+) [NADP(3−)]: CHEBI:58349; formula C21H25N7O17P3, charge -3; SMILES NC(=O)c1ccc[n+]([C@@H]2O[C@H](COP(=O)([O-])OP(=O)([O-])OC[C@H]3O[C@@H](n4cnc5c(N)ncnc54)[C@H](OP(=O)([O-])[O-])[C@@H]3O)[C@@H](O)[C@H]2O)c1
- H2O [water]: CHEBI:15377; formula H2O, charge 0; SMILES O
- N-(2-hydroxytetracosanoyl)-(4R)-hydroxysphinganine [N-(2-hydroxytetracosanoyl)phytosphingosine]: CHEBI:52373; formula C42H85NO5, charge 0; SMILES CCCCCCCCCCCCCCCCCCCCCCC(O)C(=O)N[C@@H](CO)[C@H](O)[C@H](O)CCCCCCCCCCCCCC
- NADPH [NADPH(4−)]: CHEBI:57783; formula C21H26N7O17P3, charge -4; SMILES NC(=O)C1=CN([C@@H]2O[C@H](COP(=O)([O-])OP(=O)([O-])OC[C@H]3O[C@@H](n4cnc5c(N)ncnc54)[C@H](OP(=O)([O-])[O-])[C@@H]3O)[C@@H](O)[C@H]2O)C=CC1
- O2 [dioxygen]: CHEBI:15379; formula O2, charge 0; SMILES O=O
- H(+) [hydron]: CHEBI:15378; formula H, charge 1; SMILES [H+]
Reaction SMILES (left to right): CCCCCCCCCCCCCCCCCCCCC[C@@H](O)[C@H](O)C(=O)N[C@@H](CO)[C@H](O)[C@H](O)CCCCCCCCCCCCCC.NC(=O)C1=CC=C[N+]([C@@H]2O[C@H](COP(=O)([O-])OP(=O)([O-])OC[C@H]3O[C@@H](N4C=NC5=C4N=CN=C5N)[C@H](OP(=O)([O-])[O-])[C@@H]3O)[C@@H](O)[C@H]2O)=C1.[H]O[H]>>CCCCCCCCCCCCCCCCCCCCCCC(O)C(=O)N[C@@H](CO)[C@H](O)[C@H](O)CCCCCCCCCCCCCC.NC(=O)C1=CN([C@@H]2O[C@H](COP(=O)([O-])OP(=O)([O-])OC[C@H]3O[C@@H](N4C=NC5=C4N=CN=C5N)[C@H](OP(=O)([O-])[O-])[C@@H]3O)[C@@H](O)[C@H]2O)C=CC1.O=O.[H+]
Status: approved, chemically balanced.
